Automatic matches of the figure's words to Homo sapiens gene names (unchecked): IK, DYRK3, ELK3, EPHB1, SLC6A2, ATP8A2, ATP5F1A, ATP5F1B, ATP5F1C, ATP5F1D, ATP5F1E, ATP5MK, ATP5ME, ATP5MF, ATP5MG, ATP5MJ, ATP5PB, ATP5PD, ATP5PF, ATP5PO, ATP5IF1, ATP5MC1, ATP5MC2, ATP5MC3, WDTC1, DECR1, SEMA6A

Caption: Comparison of a model autotrophic nitrate-reducing Fe(II)-oxidizing metabolic pathway (top) with a revised non-autotrophic version (bottom), based on the findings of Beller et al. (2013) and the present study. The electron transport pathway highlighted in red indicates the significant knowledge gap regarding how Fe(II)-derived electrons are transferred to the quinone pool. The proton (H+) stoichiometry is based on Simon et al. (2008) and Steigmiller et al. (2008). Cytochrome-c-reductase: cytochrome bc1 complex
Paper: Evaluation of Thiobacillus denitrificans’ sustainability in nitrate-reducing Fe(II) oxidation and the potential significance of Fe(II) as a growth-supporting reductant. Stefanie Becker, et al. FEMS Microbiol Ecol. 2025 Apr;101(4). PMC11963766, F8
Pathway figure: Comparison of a model autotrophic nitrate-reducing Fe(II)-oxidizing metabolic pathway (top) with a revised non-autotrophic version (bottom), based on the findings of Beller et al
